Clorgyline
organism not stated, Comparative Toxicogenomics Database, MeSH D003010

Clorgyline results in decreased activity of protein:
- MAOA (PMID 11245920)
